MNXR180927: chlorophyllide a oxidase

Reaction: chlorophyllide a + O2 = chlorophyllide b + H2O
Mass and charge balanced.
Compounds:
- chlorophyllide a (MNXM1108183; chebi:16900), C35H34MgN4O5, charge 0, SMILES C=CC1=C2C=C3C(C)=C(CC)C4=[N+]3[Mg-2]35N2C(=C1C)C=C1[C@@H](C)[C@H](CCC(=O)O)C(=[N+]13)C1=C2C(=C(C)C(=C4)N25)C(=O)[C@@H]1C(=O)OC
- O2 (MNXM735438; chebi:15379), O2, charge 0, SMILES O=O
- chlorophyllide b (MNXM1108545; chebi:38209), C35H32MgN4O6, charge 0, SMILES C=CC1=C2/C=C3\N=C(/C=C4/C(C)=C5C(=O)[C@H](C(=O)OC)C6=C5N4[Mg]N2C(=C1C)/C=C1\N=C6[C@@H](CCC(=O)O)[C@@H]1C)C(CC)=C3C=O
- H2O (WATER; mnx:WATER), H2O, charge 0, SMILES [H]O[H]

The same reaction in each source database:
- ModelSEED rxn35385 (chlorophyllide a oxidase; R_CHLDAO): O2 + Chlorophyllide = H2O + Chlorophyllide b
